A simplified scheme of signaling pathways and cellular events involved in embryonic skeletal muscle formation
Muscle development, regeneration and laminopathies: how lamins or lamina-associated proteins can contribute to muscle development, regeneration and disease. Magda Dubinska-Magiera, et al. Cell Mol Life Sci. 2013 Aug;70(15):2713-2741. PMC3708280, F1

A simplified scheme of signaling pathways and cellular events involved in embryonic skeletal muscle formation. Paraxial mesoderm which forms somites is distributed bilaterally along the neural tube (NT) and notochord (NC) at the antero-posterior axis. The ventral region of the somite forms the sclerotome (S) (which becomes most of the axial skeleton: vertebrae, ribs), the dorsal part of the somite is called the dermomyotome (DM). Cellular migration from the dermomyotome gives rise to the epaxial myotome (EDM; the muscle of the back) [] and the hypaxial myotome (HDM; body-wall muscles, limb muscles, the diaphragm and the tongue) []. The hypaxial dermomyotome is specified by signals from the dorsal ectoderm (DE) (Wnt pathway: Wnt7a) and the lateral plate mesoderm (Bmp4) []; Wnt7a activates, while Bmp4 inhibits the expression of MyoD. The neural tube (NT) and notochord (NC) provide signals necessary for epaxial myogenic determination: Wnt1/3a, produced by dorsal NT [], acts together with Sonic hedgehog (Shh) produced by NC []. The epaxial myotome can be identified by Myf5 expression, while the cells of the hypaxial myotome predominantly express MyoD. Muscle progenitor cells delaminate from the dermomyotome (DM) and migrate laterally to form the myotome [] as well as migrate into the limb bud [], where they continue to proliferate and differentiate later. In limb muscle formation, Shh is also necessary []. A anterior, P posterior, D dorsal, V ventral, M myotome Bmp4 inhibition of the MyoD expression is accompanied by Notch signaling [] which is responsible for the prevention of early myogenic differentiation of limb buds progenitor cells []

Candidate Homo sapiens genes, from OCR of the figure and alias matching: BMP4, WNT3A, WNT1, WNT7A, SHH
